Peptidyl-diphthamide biosynthesis in Laccaria bicolor (strain S238N-H82 / ATCC MYA-4686) (Bicoloured deceiver) (Laccaria laccata var. bicolor)

Class: Protein modification

Member: NADH-cytochrome b5 reductase 1, gene MCR1.1, UniProt B0CQN7, EC 1.6.2.2
  2 Fe(III)-[cytochrome b5] + NADH = 2 Fe(II)-[cytochrome b5] + NAD(+) + H(+) [RHEA:46680]
  2 Fe(3+)-[Dph3] + NADH => 2 Fe(2+)-[Dph3] + NAD(+) + H(+) [RHEA:71231]
  Cofactors: FAD
  Location: Mitochondrion outer membrane; Single-pass membrane protein
  Function: NADH-dependent reductase for DPH3 and cytochrome b5. Required for the first step of diphthamide biosynthesis, a post-translational modification of histidine which occurs in elongation factor 2. DPH1 and DPH2 transfer a 3-amino-3-carboxypropyl (ACP) group from S-adenosyl-L-methionine (SAM) to a histidine residue, the reaction is assisted by a reduction system comprising DPH3 and a NADH-dependent reductase, predominantly MCR1.1. By reducing DPH3, also involved in the formation of the tRNA wobble base modification mcm5s 2U (5-methoxycarbonylmethyl-2-thiouridine), mediated by the elongator complex. The cytochrome b5/NADH cytochrome b5 reductase electron transfer system supports the catalytic activity of several sterol biosynthetic enzymes.
  Evidence for the pathway: by similarity
